EGLN3
Type: protein
Organism: Homo sapiens
Identifier: Q9H6Z9
Protein name: Prolyl hydroxylase EGLN3

Curated causal relations that act on it:
1. Hypoxia (stimulus) down-regulates EGLN3 (indirect).
  Evidence (PMID 24990963; Homo sapiens): There are three EglN family members in humans and mice (EglN1, EglN2, and EglN3). Their enzymatic activity requires oxygen, ascorbic acid, iron, and α-ketoglutarate (α-KG). Under hypoxic conditions, EglNs lose their activity and fail to hydroxylate HIFα, which leads to HIFα stabilization
2. dimethyloxalylglycine (chemical) down-regulates the activity of EGLN3 by chemical inhibition.
  Evidence (PMID 28900510; Homo sapiens, A-549 cell): We treated the A549 cells with the following EGLN/PHD inhibitors: dimethyloxalyglycine (DMOG), CoCl2, inhibitors of dioxygenases, and BAY 85-3494 (BAY), a specific inhibitor of EGLNs with highest potency against EGLN1.